Automatic matches of the figure's words to Homo sapiens gene names (unchecked): ARF1, SYK, BAD, LCK, CDC42, ARF6, PACS1, CD4

Caption: Signaling model of Nef-mediated (A) apoptosis/anti-apoptosis, (B) down-regulation of expression of MHC class I molecules, and (C) down-regulation of the expression of CD4 molecules. A. Internalization of MHC-I: Nef accelerates the endocytosis of MHC class I molecules through PI3K-dependent activation of ADP ribosylation factor 6 (ARF6)-mediated endocytosis. First, the Nef binds PACS-2 and targets to the late Golgi/TGN; at the TGN, Nef binds and activates a TGN-localized SFK. The activated Nef–SFK complex, which leads to the signal transduction pathway recruiting and activating ZAP-70/Syk, then binds to a class I PI3K. The activated PI3K causes the accumulation of phosphatidylinositol-3,4,5-triphosphate (PtdInsP3) (PIP3) on the inner leaflet of the plasma membrane. PIP3 recruits the ARF6 guanosine exchange factor (ARF6-GEF) to the plasma membrane. Nef mediates the internalization of MHC-I from the plasma membrane to an ARF-6 endosomal compartment. The endocytosed MHC-I forms a complex with Nef and AP-1 via phosphofurin acidic cluster sorting protein 1 (PACS1). B. Internalization of CD4: Lck disassociates from the cytoplasmic tail of CD4 and Nef is attached to the cytoplasmic tail of CD4 within clathrin-coated pits through the interaction of adaptor protein 2 (AP-2) and vacuolar ATPase (v-ATPase). This leads to the internalization of CD4 into the early endosome. During the formation of the late endosome, Nef intacts with βCOP1 and through ARF-1, which targets CD4 to the lysosomal degradation. C. Apoptotic role of Nef: Intrinsic Nef signals localized on plasma membrane activate MAP kinase kinase 7 (MKK7) and c-Jun N-terminal kinase (JNK) to induce caspase-dependent apoptosis, while the anti-apoptotic pathway is mediated by Fas cell surface death receptor (FAS) and tumor-necrosis factor receptor (TNFR) by inhibiting the apoptosis signal-regulating kinase (ASK1) and P53. Nef-mediated p21-activated kinase (PAK) activation involves PI3K, which acts upstream of PAK. Nef-associated PI3K and PAK phosphorylate the pro-apoptotic Bad protein to inactivate Bad, thus blocking the apoptosis mediated by BCL-2.
Paper: Comparative Analysis of Tat-Dependent and Tat-Deficient Natural Lentiviruses. Deepanwita Bose, et al. Vet Sci. 2015 Dec;2(4):293-348. PMC5644649, F3
Pathway figure: Signaling model of Nef-mediated (A) apoptosis/anti-apoptosis, (B) down-regulation of expression of MHC class I molecules, and (C) down-regulation of the expression of CD4 molecules
